WP4718 (SBML model, repository egonw/lipidmaps-wp-curation)
Converted automatically from a diagram. The converter did not recognize some arrows, so a reaction below may stand for an inhibition or another kind of link.

Publication: PMID 23558541, PMID 20923771

This pathway is inspired by the Lipidmaps>Sterol lipids expended pathway display [https://lipidmaps.org/resources/pathways/vanted.php] and extended with Scheme 1 from Acimovic et al (2013 [https://www.ncbi.nlm.nih.gov/pubmed/23558541]). Literature suggests that cholesterol synthesis preferentially starts with the Bloch pathway, however there is a shift to the Kandutsch-Russell part via lathosterol (Bae et al, 1997[https://www.ncbi.nlm.nih.gov/pubmed/9291139]).
Dashed lines indicate that multiple steps are involved to create the final product. Several regulatory effects concerning the metabolites of cholesterol have been indicated as well. The content from the Bloch and Kandutsch-Russel pathways have been checked against literature, and differences compared to the original LipidMaps pathway have been coloured turquoise.
This pathway was inferred from Mus musculus pathway [WP4346_106325.gpml] with a 94.0% conversion rate. New PW, homology converted
[STIMULATION:e4ff7] Invalid interaction type. [STIMULATION:id469a490c] Invalid interaction type. [INHIBITION:dcad8] Invalid interaction type. [INHIBITION:id2c66cd62] Invalid interaction type. [STIMULATION:idd9f102da] Invalid interaction type. [STIMULATION:idf4b93348] Invalid interaction type. [STIMULATION:bdc80] Invalid interaction type. [STIMULATION:idc477ee2a] Invalid interaction type. [STIMULATION:id607ddba5] Invalid interaction type. [STIMULATION:a20b4] Invalid interaction type. [STIMULATION:a101d] Invalid interaction type. [ARROW:id84c482b9] Invalid interaction type "ARROW" as an output from reaction. [-:-] Miriam data (PUBMED: 23558541) for d5270 already exists. Ignoring... [UnknownPositiveInfluenceReaction:id4755548d] Reaction should contain only one reactant and one product. [-:-] Miriam data (PUBMED: 23558541) for d3008 already exists. Ignoring... [-:-] Miriam data (PUBMED: 23558541) for ce2ee already exists. Ignoring... [UnknownPositiveInfluenceReaction:idbbb5528b] Reaction should contain only one reactant and one product. [-:-] Miriam data (PUBMED: 23558541) for b43bb already exists. Ignoring... [-:-] Miriam data (PUBMED: 23558541) for id2165080a already exists. Ignoring... [-:-] Miriam data (PUBMED: 23558541) for dacb6 already exists. Ignoring... [-:-] Miriam data (PUBMED: 23558541) for d1ca9 already exists. Ignoring... [-:-] Miriam data (PUBMED: 23558541) for e1293 already exists. Ignoring... [ReducedPhysicalStimulationReaction:idd9f102da] Reaction should contain only one reactant and one product. [UnknownPositiveInfluenceReaction:id75fcb1bb] Reaction should contain only one reactant and one product. [-:-] Miriam data (PUBMED: 23558541) for a4192 already exists. Ignoring... [-:-] Miriam data (PUBMED: 23558541) for iddf348d19 already exists. Ignoring... [-:-] Miriam data (PUBMED: 23558541) for a958f already exists. Ignoring... [UnknownPositiveInfluenceReaction:idad096071] Reaction should contain only one reactant and one product. [UnknownPositiveInfluenceReaction:id85b559d0] Reaction should contain only one reactant and one product. [-:-] Miriam data (PUBMED: 23558541) for cbdab already exists. Ignoring... [UnknownPositiveInfluenceReaction:id2e5582ce] Reaction should contain only one reactant and one product. [-:-] Miriam data (PUBMED: 23558541) for ff17b already exists. Ignoring... [UnknownPositiveInfluenceReaction:ida2f1181b] Reaction should contain only one reactant and one product. [UnknownPositiveInfluenceReaction:a92d2] Reaction should contain only one reactant and one product. [-:-] Miriam data (PUBMED: 23558541) for e98b2 already exists. Ignoring... [Complex:a7a65] Empty element is invalid [Complex:ae0aa] Empty element is invalid [Complex:b6286] Empty element is invalid

Compartments: LXRalpha/beta (size 1); Sterol efflux (size 1); Sterol biosynthesis (size 1); LDLR degradation (size 1); default (size 1)

Species
- ELOVL5 [default]: symbol species_0; initial 0; Ensembl ENSG00000012660. Homology Mapping from Mus musculus to Homo sapiens: Original ID = En:ENSMUSG00000032349
- bf311 [default]: symbol species_1; initial 0
- Idi2 [default]: symbol species_2; initial 0. No homologues found for original id L:320581
- CYP51A1 [default]: symbol species_3; initial 0; Ensembl ENSG00000001630. Homology Mapping from Mus musculus to Homo sapiens: Original ID = L:13121
- Cholestenone [default]: symbol species_4; initial 0
- Isopentenyl-PP [default]: symbol species_5; initial 0
- dihydro-T-MAS [default]: symbol species_6; initial 0. C12CC[C@@]3([H])C(C)(C)[C@@H](O)CC[C@]3(C)C=1CC[C@]1(C)[C@@]([H])([C@@](C)([H])CC/CC(\C)/C)CC[C]21H
- Lanosterol [default]: symbol species_7; initial 0
- 4-methyl zymostenol [default]: symbol species_8; initial 0; PubChem 22212495
- CYP46A1 [default]: symbol species_9; initial 0; Ensembl ENSG00000036530. Homology Mapping from Mus musculus to Homo sapiens: Original ID = L:13116
- 32-hydroxylanosterol [default]: symbol species_10; initial 0
- Lathosterol [default]: symbol species_11; initial 0
- T-MAS [default]: symbol species_12; initial 0. C12CC[C@@]3([H])C(C)(C)[C@@H](O)CC[C@]3(C)C=1CC[C@]1(C)[C@@]([H])([C@@](C)([H])CC/C=C(\C)/C)CC[C]21H SMILES
- SOAT1 [default]: symbol species_13; initial 0; Ensembl ENSG00000057252. Homology Mapping from Mus musculus to Homo sapiens: Original ID = L:20652
- Cholesterol [default]: symbol species_14; initial 0
- Scd2 [default]: symbol species_15; initial 0. No homologues found for original id S:P13011
- HMGCR [default]: symbol species_16; initial 0; Ensembl ENSG00000113161. Homology Mapping from Mus musculus to Homo sapiens: Original ID = L:15357
- FDFT1 [default]: symbol species_17; initial 0; Ensembl ENSG00000079459. Homology Mapping from Mus musculus to Homo sapiens: Original ID = L:14137
- FADS2 [default]: symbol species_18; initial 0; Ensembl ENSG00000134824. Homology Mapping from Mus musculus to Homo sapiens: Original ID = En:ENSMUSG00000024665
- Zymostenol [default]: symbol species_19; initial 0
- be5a1 [LXRalpha/beta]: symbol species_20; initial 0
- Squalene [default]: symbol species_21; initial 0
- FDPS [default]: symbol species_22; initial 0; Ensembl ENSG00000160752. Homology Mapping from Mus musculus to Homo sapiens: Original ID = L:110196
- HSD17B7 [default]: symbol species_23; initial 0; Ensembl ENSG00000132196. Homology Mapping from Mus musculus to Homo sapiens: Original ID = L:15490
- Acetoacetyl-CoA [default]: symbol species_24; initial 0
- ACAT2 [default]: symbol species_25; initial 0; Ensembl ENSG00000120437. Homology Mapping from Mus musculus to Homo sapiens: Original ID = L:171210
- SQLE [default]: symbol species_26; initial 0; Ensembl ENSG00000104549. Homology Mapping from Mus musculus to Homo sapiens: Original ID = L:20775
- HSD17B7 [default]: symbol species_27; initial 0; Ensembl ENSG00000132196. Homology Mapping from Mus musculus to Homo sapiens: Original ID = L:15490
- c731c [default]: symbol species_28; initial 0
- IDI1 [default]: symbol species_29; initial 0; Ensembl ENSG00000067064. Homology Mapping from Mus musculus to Homo sapiens: Original ID = L:319554
- a19bf [default]: symbol species_30; initial 0
- ABCG1 [default]: symbol species_31; initial 0; Ensembl ENSG00000160179. Homology Mapping from Mus musculus to Homo sapiens: Original ID = En:ENSMUSG00000024030
- 24,25-epoxycholesterol [default]: symbol species_32; initial 0
- Dimethylallyl-PP [default]: symbol species_33; initial 0
- HMGCS1 [default]: symbol species_34; initial 0; Ensembl ENSG00000112972. Homology Mapping from Mus musculus to Homo sapiens: Original ID = L:208715
- 14-demethyl-lanosterol [default]: symbol species_35; initial 0
- FADS1 [default]: symbol species_36; initial 0; Ensembl ENSG00000149485. Homology Mapping from Mus musculus to Homo sapiens: Original ID = En:ENSMUSG00000010663
- SREBF2 [default]: symbol species_37; initial 0; Ensembl ENSG00000198911. Homology Mapping from Mus musculus to Homo sapiens: Original ID = En:ENSMUSG00000022463
- ACSL3 [default]: symbol species_38; initial 0; Ensembl ENSG00000123983. Homology Mapping from Mus musculus to Homo sapiens: Original ID = En:ENSMUSG00000032883
- LBR [default]: symbol species_39; initial 0; Ensembl ENSG00000143815. Homology Mapping from Mus musculus to Homo sapiens: Original ID = S:Q3U9G9
- 4-methyl zymosterone [default]: symbol species_40; initial 0. C12CC[C@@]3([H])C(C)[C](=O)CC[C@]3(C)C=1CC[C@]1(C)[C@@]([H])([C@@](C)([H])CC/C=C(\C)/C)CC[C]21H
- CYP51A1 [default]: symbol species_41; initial 0; Ensembl ENSG00000001630. Homology Mapping from Mus musculus to Homo sapiens: Original ID = S:Q8K0C4
- SREBF1 [default]: symbol species_42; initial 0; Ensembl ENSG00000072310. Homology Mapping from Mus musculus to Homo sapiens: Original ID = En:ENSMUSG00000020538
- 4-methyl-4-carboxy
zymosterone [default]: symbol species_43; initial 0. C12CC[C@@]3([H])C(C)(COOH)[C@@H](O)CC[C@]3(C)C=1CC[C@]1(C)[C@@]([H])([C@@](C)([H])CC/C=C(\C)/C)CC[C]21H
- 7-dehydodesmosterol [default]: symbol species_44; initial 0
- ACSL1 [default]: symbol species_45; initial 0; Ensembl ENSG00000151726. Homology Mapping from Mus musculus to Homo sapiens: Original ID = En:ENSMUSG00000018796
- Acetyl-CoA [default]: symbol species_46; initial 0
- Bloch Pathway [default]: symbol species_47; initial 0
- NR1H3 [default]: symbol species_48; initial 0; Ensembl ENSG00000025434. Homology Mapping from Mus musculus to Homo sapiens: Original ID = En:ENSMUSG00000002108
- NSDHL [default]: symbol species_49; initial 0; Ensembl ENSG00000147383. Homology Mapping from Mus musculus to Homo sapiens: Original ID = S:Q9R1J0
- LBR [default]: symbol species_50; initial 0; Ensembl ENSG00000143815. Homology Mapping from Mus musculus to Homo sapiens: Original ID = S:Q3U9G9
- Acyl-CoA [default]: symbol species_51; initial 0
- CE(18:1) [default]: symbol species_52; initial 0. Assuming this is omega-7 type
- HMGCS2 [default]: symbol species_53; initial 0; Ensembl ENSG00000134240. Homology Mapping from Mus musculus to Homo sapiens: Original ID = L:15360
- Mevalonic acid [default]: symbol species_54; initial 0
- dihydro-FF-MAS [default]: symbol species_55; initial 0. C12CC[C@@]3([H])C(C)(C)[C@@H](O)CC[C@]3(C)C=1CC[C@]1(C)[C@@]([H])([C@@](C)([H])CC/CC(\C)/C)CC=[C@@]21C
- HSD17B7 [default]: symbol species_56; initial 0; Ensembl ENSG00000132196. Homology Mapping from Mus musculus to Homo sapiens: Original ID = L:15490
- ELOVL3 [default]: symbol species_57; initial 0; Ensembl ENSG00000119915. Homology Mapping from Mus musculus to Homo sapiens: Original ID = En:ENSMUSG00000038754
- DHCR7 [default]: symbol species_58; initial 0; Ensembl ENSG00000172893. Homology Mapping from Mus musculus to Homo sapiens: Original ID = L:13360
- 4,4-dimethylcholest-8-enol [default]: symbol species_59; initial 0
- MVK [default]: symbol species_60; initial 0; Ensembl ENSG00000110921. Homology Mapping from Mus musculus to Homo sapiens: Original ID = L:17855
- DHCR24 [default]: symbol species_61; initial 0; Ensembl ENSG00000116133. Homology Mapping from Mus musculus to Homo sapiens: Original ID = L:74754
- 7-oxocholesterol [default]: symbol species_62; initial 0
- ABCA1 [default]: symbol species_63; initial 0; Ensembl ENSG00000165029. Homology Mapping from Mus musculus to Homo sapiens: Original ID = En:ENSMUSG00000015243
- PreSqualene [default]: symbol species_64; initial 0. Annotated while assuming this compound is actually presqualene-diphosphate
- 24S-hydroxycholesterol [default]: symbol species_65; initial 0
- Zymosterol [default]: symbol species_66; initial 0
- e58e8 [default]: symbol species_67; initial 0
- ebd54 [default]: symbol species_68; initial 0
- c1a72 [Sterol efflux]: symbol species_69; initial 0
- Desmosterol [default]: symbol species_70; initial 0
- 4-methyl-4-carboxy
zymostenone [default]: symbol species_71; initial 0. C12CC[C@@]3([H])C(C)(COOH)[C@@H](O)CC[C@]3(C)C=1CC[C@]1(C)[C@@]([H])([C@@](C)([H])CC/CC(\C)/C)CC[C]21H
- NSDHL [default]: symbol species_72; initial 0; Ensembl ENSG00000147383. Homology Mapping from Mus musculus to Homo sapiens: Original ID = S:Q9R1J0
- ELOVL4 [default]: symbol species_73; initial 0; Ensembl ENSG00000118402. Homology Mapping from Mus musculus to Homo sapiens: Original ID = En:ENSMUSG00000032262
- others [default]: symbol species_74; initial 0
- Mevalonate-5-PP [default]: symbol species_75; initial 0
- 4-methyl zymostenone [default]: symbol species_76; initial 0. C12CC[C@@]3([H])C(C)[C](=O)CC[C@]3(C)C=1CC[C@]1(C)[C@@]([H])([C@@](C)([H])CC/CC(\C)/C)CC[C]21H
- Kandutsch-
Russell 
Pathway [default]: symbol species_77; initial 0
- 9Z-palmitoleic acid [default]: symbol species_78; initial 0; PubChem 445638. Assuming this is omega 7-type
- Geranyl-PP [default]: symbol species_79; initial 0
- Farnesyl-PP [default]: symbol species_80; initial 0
- NSDHL [default]: symbol species_81; initial 0; Ensembl ENSG00000147383. Homology Mapping from Mus musculus to Homo sapiens: Original ID = L:18194
- a0779 [default]: symbol species_82; initial 0
- SC5D [default]: symbol species_83; initial 0; Ensembl ENSG00000109929. Homology Mapping from Mus musculus to Homo sapiens: Original ID = L:235293
- EBP [default]: symbol species_84; initial 0; Ensembl ENSG00000147155. Homology Mapping from Mus musculus to Homo sapiens: Original ID = L:13595
- b666f [default]: symbol species_85; initial 0
- SCD [default]: symbol species_86; initial 0; Ensembl ENSG00000099194. Homology Mapping from Mus musculus to Homo sapiens: Original ID = En:ENSMUSG00000037071
- MSMO1 [default]: symbol species_87; initial 0; Ensembl ENSG00000052802. Homology Mapping from Mus musculus to Homo sapiens: Original ID = S:Q9CRA4
- Cholesteryl esters (CE) [default]: symbol species_88; initial 0; CHEBI:17002
- NR1H2 [default]: symbol species_89; initial 0; Ensembl ENSG00000131408. Homology Mapping from Mus musculus to Homo sapiens: Original ID = En:ENSMUSG00000060601
- Cholestadienol [default]: symbol species_90; initial 0. aka 24-dehydrolathosterol
- 25-hydroxycholesterol [default]: symbol species_91; initial 0
- ELOVL2 [default]: symbol species_92; initial 0; Ensembl ENSG00000197977. Homology Mapping from Mus musculus to Homo sapiens: Original ID = En:ENSMUSG00000021364
- CE(16:1) [default]: symbol species_93; initial 0. Assuming this is omega-7 type
- MSMO1 [default]: symbol species_94; initial 0; Ensembl ENSG00000052802. Homology Mapping from Mus musculus to Homo sapiens: Original ID = S:Q9CRA4
- HMG-CoA [default]: symbol species_95; initial 0
- Acot1 [default]: symbol species_96; initial 0. No homologues found for original id En:ENSMUSG00000072949
- TM7SF2 [default]: symbol species_97; initial 0; Ensembl ENSG00000149809. Homology Mapping from Mus musculus to Homo sapiens: Original ID = L:73166
- CYP51A1 [default]: symbol species_98; initial 0; Ensembl ENSG00000001630. Homology Mapping from Mus musculus to Homo sapiens: Original ID = L:13121
- FASN [default]: symbol species_99; initial 0; Ensembl ENSG00000169710. Homology Mapping from Mus musculus to Homo sapiens: Original ID = En:ENSMUSG00000025153
- Squalene-2,3-epoxide [default]: symbol species_100; initial 0
- LSS [default]: symbol species_101; initial 0; Ensembl ENSG00000160285. Homology Mapping from Mus musculus to Homo sapiens: Original ID = L:16987
- 24,25-dihydrolanosterol [default]: symbol species_102; initial 0
- Diepoxy-squalene [default]: symbol species_103; initial 0
- CH25H [default]: symbol species_104; initial 0; Ensembl ENSG00000138135. Homology Mapping from Mus musculus to Homo sapiens: Original ID = L:12642
- 4,4-dimethylcholesta-
5,8,24-trienol [default]: symbol species_105; initial 0
- cf9f1 [default]: symbol species_106; initial 0
- ef561 [default]: symbol species_107; initial 0
- MYLIP [default]: symbol species_108; initial 0; Ensembl ENSG00000007944. Homology Mapping from Mus musculus to Homo sapiens: Original ID = En:ENSMUSG00000038175
- SOAT2 [default]: symbol species_109; initial 0; Ensembl ENSG00000167780. Homology Mapping from Mus musculus to Homo sapiens: Original ID = L:223920
- Oleic acid [default]: symbol species_110; initial 0. Aka C18:1 (omega 9)
- Fatty acid biosynthesis [default]: symbol species_111; initial 0
- 4beta-hydroxycholesterol [default]: symbol species_112; initial 0
- c3e0a [default]: symbol species_113; initial 0
- 27-hydroxycholesterol [default]: symbol species_114; initial 0
- FF-MAS [default]: symbol species_115; initial 0; cas 64284-64-6. aka 14-demethyl-14-dehydrolanosterol C12CC[C@@]3([H])C(C)(C)[C@@H](O)CC[C@]3(C)C=1CC[C@]1(C)[C@@]([H])([C@@](C)([H])CC/C=C(\C)/C)CC=[C@@]21C SMILES
- DHCR24 [default]: symbol species_116; initial 0; Ensembl ENSG00000116133. Homology Mapping from Mus musculus to Homo sapiens: Original ID = S:Q8VCH6
- TM7SF2 [default]: symbol species_117; initial 0; Ensembl ENSG00000149809. Homology Mapping from Mus musculus to Homo sapiens: Original ID = L:73166
- PMVK [default]: symbol species_118; initial 0; Ensembl ENSG00000163344. Homology Mapping from Mus musculus to Homo sapiens: Original ID = L:68603
- 4-alpha-methyl-cholest-8-enone [default]: symbol species_119; initial 0
- 7alpha-hydroxycholesterol [default]: symbol species_120; initial 0
- 4-alpha-methylcholest-8-enol [default]: symbol species_121; initial 0
- ACSL4 [default]: symbol species_122; initial 0; Ensembl ENSG00000068366. Homology Mapping from Mus musculus to Homo sapiens: Original ID = En:ENSMUSG00000031278
- Mevalonate-5-P [default]: symbol species_123; initial 0
- b514b [default]: symbol species_124; initial 0
- TM7SF2 [default]: symbol species_125; initial 0; Ensembl ENSG00000149809. Homology Mapping from Mus musculus to Homo sapiens: Original ID = S:Q71KT5
- MVD [default]: symbol species_126; initial 0; Ensembl ENSG00000167508. Homology Mapping from Mus musculus to Homo sapiens: Original ID = L:192156
- 7-dehdrocholesterol [default]: symbol species_127; initial 0
- MSMO1 [default]: symbol species_128; initial 0; Ensembl ENSG00000052802. aka Sc4mol Homology Mapping from Mus musculus to Homo sapiens: Original ID = L:66234
- 4-methyl zymosterol [default]: symbol species_129; initial 0. C12CC[C@@]3([H])C(C)[C@@H](O)CC[C@]3(C)C=1CC[C@]1(C)[C@@]([H])([C@@](C)([H])CC/C=C(\C)/C)CC[C]21H
- CYP27A1 [default]: symbol species_130; initial 0; Ensembl ENSG00000135929. Homology Mapping from Mus musculus to Homo sapiens: Original ID = L:104086
- GGPS1 [default]: symbol species_131; initial 0; Ensembl ENSG00000152904. Homology Mapping from Mus musculus to Homo sapiens: Original ID = L:14593
- ACOT2 [default]: symbol species_132; initial 0; Ensembl ENSG00000119673. Homology Mapping from Mus musculus to Homo sapiens: Original ID = En:ENSMUSG00000021226
- b4b55 [default]: symbol species_133; initial 0

Reactions
1. bdc80: SREBF2 [default] => a0779 [default]
2. id611397ba (biochemical reaction): Cholesterol [default] => 7alpha-hydroxycholesterol [default]
3. ida2f1181b: 4-alpha-methylcholest-8-enol [default] => 4-alpha-methyl-cholest-8-enone [default]
   catalysts: MSMO1 [default] (species_128), HSD17B7 [default] (species_27)
4. id85b559d0: 4-alpha-methyl-cholest-8-enone [default] => Zymostenol [default]
   catalyst: NSDHL [default] (species_81)
   Multiple steps involved
5. idcca7a0a1 (biochemical reaction): 7-dehdrocholesterol [default] => Cholesterol [default]
   catalyst: DHCR7 [default]
   PMID 23558541
6. id74e4bb64 (biochemical reaction): 7-dehydodesmosterol [default] => Desmosterol [default]
   catalyst: DHCR7 [default]
7. id75811cb1 (biochemical reaction): Zymostenol [default] => Lathosterol [default]
   catalyst: EBP [default]
   PMID 23558541
8. id874dcb8d (biochemical reaction): Cholestadienol [default] => 7-dehydodesmosterol [default]
   catalyst: SC5D [default]
9. id52f0d840 (biochemical reaction): Dimethylallyl-PP [default] => Geranyl-PP [default]
   catalyst: b514b [default]
10. dacb6 (biochemical reaction): 4-methyl zymosterone [default] => 4-methyl zymostenone [default]
   catalyst: DHCR24 [default] (species_116)
   PMID 23558541
11. ff17b (biochemical reaction): 7-dehydodesmosterol [default] => 7-dehdrocholesterol [default]
   catalyst: DHCR24 [default] (species_116)
   PMID 23558541
12. ce2ee (biochemical reaction): 4-methyl-4-carboxy
zymosterone [default] => 4-methyl-4-carboxy
zymostenone [default]
   catalyst: DHCR24 [default] (species_116)
   PMID 23558541
13. id2ae1dd57 (biochemical reaction): Mevalonate-5-PP [default] => Isopentenyl-PP [default]
   catalyst: MVD [default]
14. idee42014b (biochemical reaction): others [default] => c3e0a [default]
15. aad93: Desmosterol [default] => SREBF2 [default]
16. id5218a753 (biochemical reaction): Farnesyl-PP [default] => PreSqualene [default]
   catalyst: FDFT1 [default]
17. cbdab (biochemical reaction): 4-methyl zymostenone [default] => 4-methyl zymostenol [default]
   catalyst: HSD17B7 [default] (species_23)
   PMID 23558541
18. iddf348d19 (biochemical reaction): Lanosterol [default] => 24,25-dihydrolanosterol [default]
   catalyst: DHCR24 [default] (species_61)
   PMID 23558541, PMID 9291139
   9291139 has been found for Rat, not Mouse
19. e98b2 (biochemical reaction): dihydro-FF-MAS [default] => dihydro-T-MAS [default]
   catalyst: a19bf [default]
   PMID 23558541
20. id7876c265 (biochemical reaction): Isopentenyl-PP [default] => Dimethylallyl-PP [default]
   catalyst: bf311 [default]
21. idb494995e (biochemical reaction): Squalene-2,3-epoxide [default] => Lanosterol [default]
   catalyst: LSS [default]
22. idc477ee2a: NR1H3 [default] => SREBF1 [default]
   From the LipidMaps drawing, it is unclear if only Nr1h3 influences Srebf1, or the group Nr1h2/3 does this.
23. idbf581684 (biochemical reaction): Mevalonic acid [default] => Mevalonate-5-P [default]
   catalyst: MVK [default]
24. a101d: 25-hydroxycholesterol [default] => be5a1 [LXRalpha/beta]
25. d5270 (biochemical reaction): 4-methyl zymosterol [default] => 4-methyl zymostenol [default]
   catalyst: DHCR24 [default] (species_116)
   PMID 23558541
26. id551b71e9 (biochemical reaction): Cholesterol [default] => 4beta-hydroxycholesterol [default]
27. c4caf (biochemical reaction): FF-MAS [default] => T-MAS [default]
   catalyst: ebd54 [default]
   PMID 23558541
28. b47b7 (biochemical reaction): Lanosterol [default] => FF-MAS [default]
   catalyst: CYP51A1 [default] (species_41)
   PMID 23558541
29. b5461 (biochemical reaction): 4-methyl-4-carboxy
zymosterone [default] => 4-methyl zymosterone [default]
   catalyst: NSDHL [default] (species_72)
   PMID 23558541
30. id749202e1 (biochemical reaction): Cholesterol [default] => 24S-hydroxycholesterol [default]
   catalyst: CYP46A1 [default]
31. a20b4: SREBF1 [default] => MYLIP [default]
32. e4ff7: Desmosterol [default] => be5a1 [LXRalpha/beta]
33. id3919ac31 (catalysis): Diepoxy-squalene [default] => 24,25-epoxycholesterol [default]
34. f4daa (biochemical reaction): T-MAS [default] => 4-methyl-4-carboxy
zymosterone [default]
   catalyst: MSMO1 [default] (species_94)
   PMID 23558541
35. ide48549e2 (biochemical reaction): Acetoacetyl-CoA [default] => HMG-CoA [default]
   catalyst: a0779 [default]
36. idbbb5528b: 14-demethyl-lanosterol [default] => Zymosterol [default]
   catalyst: ef561 [default]
37. idd5b4b329 (biochemical reaction): Cholesterol [default] + Acyl-CoA [default] => c3e0a [default]
   catalyst: b4b55 [default]
38. id6bf4d8b9 (biochemical reaction): Squalene-2,3-epoxide [default] => Diepoxy-squalene [default]
   catalyst: SQLE [default]
39. c3a10: 25-hydroxycholesterol [default] => SREBF2 [default]
40. id607ddba5: Desmosterol [default] => NR1H3 [default]
   PMID 22156476
   Desmosterol significantly increases protein levels of Nr1h3 (see ref. for more details)
41. d3008 (biochemical reaction): Cholestadienol [default] => Lathosterol [default]
   catalyst: DHCR24 [default] (species_116)
   PMID 23558541
42. id4755548d: 4,4-dimethylcholest-8-enol [default] => 4-alpha-methylcholest-8-enol [default]
   catalyst: ef561 [default]
43. idad096071: 4,4-dimethylcholesta-
5,8,24-trienol [default] => 14-demethyl-lanosterol [default]
   catalyst: cf9f1 [default]
44. id469a490c: SREBF1 [default] => c1a72 [Sterol efflux]
45. b4ade (biochemical reaction): PreSqualene [default] => Squalene [default]
   catalyst: FDFT1 [default]
46. idc3892106 (biochemical reaction): Cholesterol [default] => 25-hydroxycholesterol [default]
   catalyst: CH25H [default]
47. id2c66cd62 (inhibition): Cholesterol [default] => DHCR24 [default] (species_61)
48. e1293 (biochemical reaction): 24,25-dihydrolanosterol [default] => dihydro-FF-MAS [default]
   catalyst: CYP51A1 [default] (species_41)
   PMID 23558541
49. d1ca9 (biochemical reaction): T-MAS [default] => dihydro-T-MAS [default]
   catalyst: DHCR24 [default] (species_116)
   PMID 23558541
50. idcf685ec9 (biochemical reaction): Lathosterol [default] => 7-dehdrocholesterol [default]
   catalyst: SC5D [default]
   PMID 23558541
51. id75fcb1bb: 24,25-dihydrolanosterol [default] => 4,4-dimethylcholest-8-enol [default]
   catalyst: cf9f1 [default]
52. a92d2: 4-methyl zymosterol [default] => Zymosterol [default]
   catalyst: e58e8 [default]
   PMID 23558541
   multi-step process
53. eb674 (biochemical reaction): 4-methyl zymosterone [default] => 4-methyl zymosterol [default]
   catalyst: HSD17B7 [default] (species_23)
   PMID 23558541
54. idcb91214: 25-hydroxycholesterol [default] => SREBF1 [default]
55. idf4b93348: SREBF2 [default] => c731c [default]
56. id8a84238a (biochemical reaction): Geranyl-PP [default] => Farnesyl-PP [default]
   catalyst: b514b [default]
57. dcad8 (inhibition): Cholesterol [default] => DHCR24 [default] (species_61)
58. id6ad03ab (biochemical reaction): Squalene [default] => Squalene-2,3-epoxide [default]
   catalyst: SQLE [default]
59. idc1078c90 (biochemical reaction): Desmosterol [default] => Cholesterol [default]
   catalyst: DHCR24 [default] (species_61)
   PMID 23558541
60. id2e5582ce: 32-hydroxylanosterol [default] => 4,4-dimethylcholesta-
5,8,24-trienol [default]
   catalyst: CYP51A1 [default] (species_98)
61. idf345d5ea (biochemical reaction): Zymosterol [default] => Cholestadienol [default]
   catalyst: EBP [default]
62. a958f (biochemical reaction): 4-methyl-4-carboxy
zymostenone [default] => 4-methyl zymostenone [default]
   catalyst: NSDHL [default] (species_72)
   PMID 23558541
63. idd9f102da: SREBF1 [default] => b666f [default] + Fatty acid biosynthesis [default]
64. ida58d2ffd (biochemical reaction): Acetyl-CoA [default] => Acetoacetyl-CoA [default]
   catalyst: c731c [default]
65. id1586f5fd (biochemical reaction): b666f [default] => others [default]
66. b43bb (biochemical reaction): Zymosterol [default] => Zymostenol [default]
   catalyst: DHCR24 [default] (species_116)
   PMID 23558541
67. id3a9081b8 (biochemical reaction): Mevalonate-5-P [default] => Mevalonate-5-PP [default]
   catalyst: PMVK [default]
68. a4192 (biochemical reaction): dihydro-T-MAS [default] => 4-methyl-4-carboxy
zymostenone [default]
   catalyst: MSMO1 [default] (species_94)
   PMID 23558541
69. a0c53: Desmosterol [default] => SREBF1 [default]
70. id57690b3f (biochemical reaction): HMG-CoA [default] => Mevalonic acid [default]
   catalyst: HMGCR [default]
71. id48a58096 (biochemical reaction): Cholesterol [default] => 27-hydroxycholesterol [default]
   catalyst: CYP27A1 [default]
72. id482fbab5 (biochemical reaction): Lanosterol [default] => 32-hydroxylanosterol [default]
   catalyst: CYP51A1 [default] (species_98)
73. id58c774ca (biochemical reaction): 7alpha-hydroxycholesterol [default] => 7-oxocholesterol [default]
74. id118aacac (catalysis): 4-methyl zymostenol [default] => Zymostenol [default]
   PMID 23558541
   multi-step process
75. id2165080a (biochemical reaction): FF-MAS [default] => dihydro-FF-MAS [default]
   catalyst: DHCR24 [default] (species_116)
   PMID 23558541
76. id592ed15c (biochemical reaction): Cholesterol [default] => Cholestenone [default]